Relations of Homo sapiens H2BC9 in Comparative Toxicogenomics Database, through Pathway Commons

H2BC9 is affected by (+)-catechin [PMID 24763279]; (-)-epigallocatechin 3-gallate [PMID 22079256]; 14-Deoxy-11,12-didehydroandrographolide [PMID 22101062]; 17beta-estradiol [PMID 17404688, 22574217]; 2,3,7,8-tetrachlorodibenzodioxine [PMID 20106945]; Arsenic Trioxide [PMID 26705709]; Copper [PMID 20971185]; Dasatinib [PMID 20579391]; Enterolactone [PMID 19167446]; Lactic Acid [PMID 30851411]; Licochalcone B [PMID 33647349]; N,N,N',N'-tetrakis(2-pyridylmethyl)ethylenediamine [PMID 19013360]; aflatoxin B1 [PMID 27153756]; all-trans-retinoic acid [PMID 7501971, 17185360, 17428788, 17761849, 17851529, 21934132 and 4 more]; benzo[a]pyrene [PMID 27901495, 33044785]; benzo[a]pyrene diol epoxide I [PMID 20382639]; berberine [PMID 27311644]; bisphenol A [PMID 29275510]; cadmium atom [PMID 35301059]; caffeine [PMID 35688186]; copper(II) sulfate [PMID 19549813]; coumestrol [PMID 19167446]; crocidolite asbestos [PMID 25351596]; decabromodiphenyl ether [PMID 24834073]; doxorubicin [PMID 29803840].
H2BC9 is affected by ethyl methanesulfonate [PMID 23649840]; fenpyroximate [PMID 33512557]; folic acid [PMID 24657277]; iron dichloride [PMID 35984750]; isotretinoin [PMID 20436886]; lucanthone [PMID 21148553]; menadione [PMID 20044591]; methotrexate [PMID 24657277]; methylisothiazolinone [PMID 31629900]; paracetamol [PMID 21420995]; paraquat [PMID 22563483, 35182771]; phenethyl isothiocyanate [PMID 26678675]; potassium chromate [PMID 22079256]; progesterone [PMID 17404688]; pyrimidifen [PMID 33512557]; silicon dioxide [PMID 23806026, 25351596]; sunitinib [PMID 31533062]; troglitazone [PMID 19140230]; valproic acid [PMID 28001369, 29154799].